Schematic overview of the kynurenine (KYN) pathway
Species and Cell Types Difference in Tryptophan Metabolism. Yuki Murakami, et al. Int J Tryptophan Res. 2013;6(Suppl 1):47-54. PMC3729336, F1

Schematic overview of the kynurenine (KYN) pathway. L-Tryptophan (L-TRP) is the extracellular fluid is transported into cells by a high-affinity tryptophan transporter. The first rate-limiting enzyme indoleanime 2,3-dioxygenase 1 (IDO1) catalyses the initial enzymatic step in the KYN pathway leading to the synthesis of a number of KYN metabolites. IDO1 is induced by several proinflammatory cytokines; therefore, KYN metabolism is increased during many inflammatory conditions. By contrast, glucocorticoid hormones increase transcription of tryptophan 2,3-dioxygenase (TDO) and peripheral degradation of L-TRP via the KYN pathway. The biological function and induction mechanism of IDO2 are still unclear and controversial. IDO1 is an important regulatory enzyme in the production of L-KYN in a broad spectrum of cell types. Low activity of kynurenine 3-monooxygenase (KMO) in some cells restricts the capacity to synthesize QUIN from L-TRP.Abbreviations: KAT I, II, III, Kynurenine aminotransferase; KA, kynurenic acid; AA, anthranilic acid; 3-HK, 3-hydroxykynurenine; XA, xanthurenic acid; 3-HAA, 3-hydroxyanthranilic acid; 3-HAO, 3-hydroxyanthranic acid oxidase; NAD+, nicotinamide adenine dinucleotide+.

Automatic matches of the figure's words to Homo sapiens gene names (unchecked): IDO2, IDO1, KMO
Automatic matches of the figure's words to Mus musculus gene names (unchecked): Ido2, 106821731, Ido1, Kmo
